Methylglyoxal degradation in Vibrio cholerae serotype O1 (strain ATCC 39315 / El Tor Inaba N16961)

Class: Secondary metabolite metabolism

Sub-pathway: (R)-lactate from methylglyoxal
Step 1 of 2: Probable lactoylglutathione lyase, gene gloA (VC_1010), UniProt Q9KT93, EC 4.4.1.5
  (R)-S-lactoylglutathione = methylglyoxal + glutathione [RHEA:19069]
  Cofactors: Ni(2+)
  Function: Catalyzes the conversion of hemimercaptal, formed from methylglyoxal and glutathione, to S-lactoylglutathione.
Step 2 of 2: Hydroxyacylglutathione hydrolase, gene gloB (VC_2236), UniProt Q9KPX6, EC 3.1.2.6
  an S-(2-hydroxyacyl)glutathione + H2O = a 2-hydroxy carboxylate + glutathione + H(+) [RHEA:21864]
  Cofactors: Zn(2+)
  Function: Thiolesterase that catalyzes the hydrolysis of S-D-lactoyl-glutathione to form glutathione and D-lactic acid.
  Evidence for the pathway: by sequence model
